Regulation of telomere maintenance enabled by ufl1, ufm1 and mre11a Drer
Organism: Danio rerio
Type: Gene Ontology causal activity model

Activities:
1. activity of ufl1 [PMID 34559557]
   is causally upstream of or within hematopoietic stem cell homeostasis [PMID 34559557]

2. activity of ufl1 [PMID 34559557]
   is causally upstream of or within regulation of telomere maintenance [PMID 34559557]

3. activity of ufm1 [PMID 34559557]
   is causally upstream of or within hematopoietic stem cell homeostasis [PMID 34559557]

4. activity of ufm1 [PMID 34559557]
   is causally upstream of or within regulation of telomere maintenance [PMID 34559557]

5. activity of mre11a [PMID 34559557]
   is causally upstream of or within hematopoietic stem cell homeostasis [PMID 34559557]

6. activity of mre11a [PMID 34559557]
   is causally upstream of or within regulation of telomere maintenance [PMID 34559557]

Gene products: mre11a, ufl1, ufm1